Zinostatin
Homo sapiens, Comparative Toxicogenomics Database, MeSH D009353

Interactions in context:
- Dactinomycin promotes the reaction [[Zinostatin co-treated with Glutathione] results in increased cleavage of HRAS gene] (PMID 9345283)
- [Zinostatin co-treated with Glutathione] results in increased cleavage of HRAS gene (PMID 9345283)

Effects on cell and tissue processes:
- Zinostatin promotes the reaction [IFI16 protein results in increased apoptotic process], in Mammary Glands, Human, Cell Line, Tumor (PMID 14990579)
- Zinostatin results in increased cell death, in HeLa Cells (PMID 6449284)
- Caffeine inhibits the reaction [Zinostatin results in decreased mitotic cell cycle], in HeLa Cells (PMID 6449284)
- Theophylline inhibits the reaction [Zinostatin results in decreased mitotic cell cycle], in HeLa Cells (PMID 6449284)
- Zinostatin results in decreased mitotic cell cycle, in HeLa Cells (PMID 6449284)
- Dactinomycin promotes the reaction [[Zinostatin co-treated with Glutathione] results in increased nucleic acid phosphodiester bond hydrolysis] (PMID 9345283)
- [Zinostatin co-treated with Glutathione] results in increased nucleic acid phosphodiester bond hydrolysis (PMID 9345283)
